A lipid-related gene of Danio rerio (LIPID MAPS Proteome Database).

Similarity: Belongs to the nuclear hormone receptor family.
Similarity: Contains nuclear receptor DNA-binding domain.
GO function: sequence-specific DNA binding (IEA); sequence-specific DNA binding transcription factor activity (IEA); steroid hormone receptor activity (IEA); zinc ion binding (IEA)
GO process: transcription, DNA-templated (IEA)
GO component: nucleus (IEA)
Domains: Nuclear hormone receptor, ligand-binding; Nuclear hormone receptor, ligand-binding, core; Steroid hormone receptor; Zinc finger, NHR/GATA-type; Zinc finger, nuclear hormone receptor-type

Name of this entry: hnf4b, hepatic nuclear factor 4, beta (Danio rerio).